Organism: Escherichia coli (strain K12 / DH10B)

Sub-pathway: (R)-pantoate from 3-methyl-2-oxobutanoate
Step 1 of 2: 3-methyl-2-oxobutanoate hydroxymethyltransferase, gene panB (ECDH10B_0114), UniProt B1XCA9, EC 2.1.2.11
  (6R)-5,10-methylene-5,6,7,8-tetrahydrofolate + 3-methyl-2-oxobutanoate + H2O = 2-dehydropantoate + (6S)-5,6,7,8-tetrahydrofolate [RHEA:11824]
  Cofactors: Mg(2+)
  Location: Cytoplasm
  Function: Catalyzes the reversible reaction in which hydroxymethyl group from 5,10-methylenetetrahydrofolate is transferred onto alpha-ketoisovalerate to form ketopantoate.
  Evidence for the pathway: by sequence model

Sub-pathway: beta-alanine from L-aspartate
Step 1 of 1: Aspartate 1-decarboxylase, gene panD (ECDH10B_0111), UniProt B1XCA6, EC 4.1.1.11
  L-aspartate + H(+) = beta-alanine + CO2 [RHEA:19497]
  Cofactors: pyruvate
  Location: Cytoplasm
  Function: Catalyzes the pyruvoyl-dependent decarboxylation of aspartate to produce beta-alanine.
  Evidence for the pathway: by sequence model

Sub-pathway: (R)-pantothenate from (R)-pantoate and beta-alanine
Step 1 of 1: Pantothenate synthetase, gene panC (ECDH10B_0113), UniProt B1XCA8, EC 6.3.2.1
  (R)-pantoate + beta-alanine + ATP = (R)-pantothenate + AMP + diphosphate + H(+) [RHEA:10912]
  Location: Cytoplasm
  Function: Catalyzes the condensation of pantoate with beta-alanine in an ATP-dependent reaction via a pantoyl-adenylate intermediate.
  Evidence for the pathway: by sequence model

Pathway: (R)-pantothenate biosynthesis (cofactor biosynthesis) in Escherichia coli (strain K12 / DH10B).
